Transcription factor: MNT (MAX network transcriptional repressor)
Organism: Homo sapiens
Source: CollecTRI
Content: signed transcription factor to target gene interactions collected from curated and text-mined resources

Repressed targets (1):
- ERG (ETS transcription factor ERG): ExTRI, NTNU curated; PMID 1730736, 21299653

Targets with no sign in the literature, counted as activated by default (10):
- MAX (MYC associated transcriptional regulator X): ExTRI; PMID 23860446
- CCND2 (cyclin D2): ExTRI; PMID 16103876
- TERT (telomerase reverse transcriptase): ExTRI; PMID 23860446
- IL1B (interleukin 1 beta): ExTRI; PMID 2553812
- MNT (MAX network transcriptional repressor): ExTRI; PMID 1588959
- RSPH1 (radial spoke head component 1): ExTRI, NTNU curated; PMID 12614847
- HAP1 (huntingtin associated protein 1): ExTRI; PMID 1588959
- KRAS (KRas proto-oncogene, GTPase): ExTRI; PMID 9000049
- GLMN (glomulin): ExTRI; PMID 12604780
- TP53 (tumor protein p53): ExTRI; PMID 19086036
